MNXR169819: reaction in the MetaNetX namespace

Reaction: reduced [NADPH--hemoprotein reductase] + (5Z,8Z,11Z,14Z,17Z)-eicosapentaenoate + O2 = oxidized [NADPH--hemoprotein reductase] + 14,15-epoxy-(5Z,8Z,11Z,17Z)-eicosatetraenoate + H2O
Not balanced or not checked.
Compounds:
- reduced [NADPH--hemoprotein reductase] (MNXM1090405; rheaG:11964)
- (5Z,8Z,11Z,14Z,17Z)-eicosapentaenoate (MNXM727959; chebi:58562), C20H29O2, charge -1, SMILES CC/C=C\C/C=C\C/C=C\C/C=C\C/C=C\CCCC(=O)[O-]
- O2 (MNXM735438; chebi:15379), O2, charge 0, SMILES O=O
- oxidized [NADPH--hemoprotein reductase] (MNXM1090406; rheaG:11965)
- 14,15-epoxy-(5Z,8Z,11Z,17Z)-eicosatetraenoate (MNXM33362; chebi:136443), C20H29O3, charge -1, SMILES CC/C=C\CC1OC1C/C=C\C/C=C\C/C=C\CCCC(=O)[O-]
- H2O (WATER; mnx:WATER), H2O, charge 0, SMILES [H]O[H]

The same reaction in each source database:
- Rhea 52176: (5Z,8Z,11Z,14Z,17Z)-eicosapentaenoate + reduced [NADPH--hemoprotein reductase] + O2 = 14,15-epoxy-(5Z,8Z,11Z,17Z)-eicosatetraenoate + oxidized [NADPH--hemoprotein reductase] + H2O + H(+)
